MNXR200825: reaction in the MetaNetX namespace

Reaction: 8-oxo-dATP + H2O = diphosphate + H(+) + 8-oxo-dAMP
Mass and charge balanced.

The same reaction in each source database:
- Rhea 65396: 8-oxo-dATP + H2O = 8-oxo-dAMP + diphosphate + H(+)
